A logical model (Homo sapiens)


Species
- NFKB1-RELA-IKB complex_complex: symbol csa2; levels 0-1; UniProt P25963 NFKBIA; UniProt P19838 NFKB1; UniProt Q04206 RELA
- NFKB1-RelA-IKB complex_complex: symbol csa3; levels 0-1; fixed; UniProt P25963 NFKBIA; UniProt P19838 NFKB1; UniProt Q04206 RELA
- IkB kinase complex_complex: symbol csa4; levels 0-1; UniProt O15111 CHUK; UniProt O14920 IKBKB; UniProt Q9Y6K9 IKBKG
- FAK1-SRC complex_complex: symbol csa14; levels 0-1; UniProt Q05397 PTK2; UniProt P12931 SRC
- CAS-CRK complex_complex: symbol csa15; levels 0-1; UniProt P56945 BCAR1; UniProt P46108 CRK
- Complex (HBEGF/EGFR)_complex: symbol csa7; levels 0-1; UniProt P00533 EGFR
- SHC1-GRB2-SOS1_complex: symbol csa8; levels 0-1; UniProt P29353 SHC1; UniProt P62993 GRB2; UniProt Q07889 SOS1
- p52SHC1-GRB2-SOS1_complex: symbol csa10; levels 0-1
- Complex (GRB2/SOS1)_complex: symbol csa9; levels 0-1; UniProt P62993 GRB2; UniProt Q07889 SOS1
- IRS-1-GRB2-SOS1_complex: symbol csa13; levels 0-1
- p46SHC1-GRB2-SOS1_complex: symbol csa12; levels 0-1
- NFKB/RELA heterodimer_complex: symbol csa6; levels 0-1; UniProt P19838 NFKB1; UniProt Q04206 RELA
- E-cadherin/_beta_-catenin_complex: symbol csa29; levels 0-1; UniProt P35222 CTNNB1; UniProt P12830 CDH1
- IRS1 / PI3K association_complex: symbol csa19; levels 0-1
- PI3K Class I_complex: symbol csa20; levels 0-1; UniProt P27986 PIK3R1; UniProt P42338 PIK3CB
- AKT1-PIP3_complex_CELL: symbol csa21; levels 0-1
- mTORC1 complex_complex_CELL: symbol csa25; levels 0-1; UniProt P42345 MTOR; UniProt Q9BVC4 MLST8; UniProt Q8N122 RPTOR
- mTORC1 complex_complex_CELL: symbol csa26; levels 0-1; fixed; UniProt P42345 MTOR; UniProt Q9BVC4 MLST8; UniProt Q8N122 RPTOR
- mTORC2 complex_complex: symbol csa28; levels 0-1; fixed; UniProt P42345 MTOR; UniProt Q9BVC4 MLST8; UniProt Q6R327 RICTOR; UniProt Q9BPZ7 MAPKAP1
- AKT1-PIP3_complex_CELL: symbol csa22; levels 0-1
- PDK1-PIP3_complex: symbol csa24; levels 0-1
- 4E-BP1/EIF4E complex_complex: symbol csa27; levels 0-1; fixed; UniProt Q13541 EIF4EBP1; UniProt P06730 EIF4E
- AKT1-PIP3_complex_CELL: symbol csa23; levels 0-1
- NFKB1/RELA heterodimer_complex: symbol csa33; levels 0-1; UniProt P19838 NFKB1; UniProt Q04206 RELA
- AP1 (FOS+JUN)_complex: symbol csa34; levels 0-1; UniProt P01100 FOS; UniProt P05412 JUN
- _beta_-catenin/TCF-4_complex: symbol csa35; levels 0-1; UniProt P35222 CTNNB1; UniProt Q9NQB0 TCF7L2
- JUN+ATF2 _complex: symbol csa36; levels 0-1; UniProt P05412 JUN; UniProt P15336 ATF2
- CCK-CCK1R_complex: symbol csa39; levels 0-1
- CCK1R (inactive)_complex: symbol csa41; levels 0-1
- CCK1R (active)_complex: symbol csa40; levels 0-1
- G_alpha_s_beta_gamma__complex: symbol csa47; levels 0-1; fixed; UniProt P63092 GNAS
- G_alpha_S__complex: symbol csa46; levels 0-1; UniProt P63092 GNAS
- FAK2-SRC-CRK complex_complex: symbol csa72; levels 0-1; UniProt Q14289 PTK2B; UniProt P12931 SRC; UniProt P46108 CRK
- FAK2-SRC complex_complex_CELL: symbol csa71; levels 0-1; UniProt Q14289 PTK2B; UniProt P12931 SRC
- FAK2-SRC complex_complex_CELL: symbol csa49; levels 0-1; UniProt Q14289 PTK2B; UniProt P12931 SRC
- active CCK2R/_beta_-arrestin complex_complex: symbol csa54; levels 0-1
- G Protein complex_complex: symbol csa1; levels 0-1; UniProt P29992 GNA11; UniProt P62873 GNB1; UniProt P59768 GNG2; CHEBI:17552
- active CCK2R/Beta-arrestin complex_complex: symbol csa55; levels 0-1
- G_alpha_13_complex: symbol csa56; levels 0-1; UniProt Q14344 GNA13; CHEBI:15996
- c-RAF/14-3-3 complex_complex: symbol csa60; levels 0-1; fixed; UniProt P04049 RAF1; UniProt P31946 YWHAB
- HuR-IL8_complex: symbol csa62; levels 0-1
- HuR-COX2_complex: symbol csa61; levels 0-1
- G_beta_gamma__complex: symbol csa63; levels 0-1; UniProt P62873 GNB1; UniProt P59768 GNG2
- G_alpha_13_beta_gamma__complex: symbol csa57; levels 0-1; fixed; UniProt Q14344 GNA13; UniProt P62873 GNB1; UniProt P59768 GNG2; CHEBI:17552
- FAK1-SRC-p190GEF complex_complex: symbol csa64; levels 0-1; UniProt Q05397 PTK2; UniProt P12931 SRC; UniProt Q8N1W1 ARHGEF28
- PKA Holoenzyme II_complex: symbol csa66; levels 0-1; UniProt P13861 PRKAR2A; UniProt P31323 PRKAR2B; UniProt P17612 PRKACA; UniProt P22694 PRKACB; UniProt P22612 PRKACG
- PKA Holoenzyme I_complex: symbol csa65; levels 0-1; UniProt P10644 PRKAR1A; UniProt P31321 PRKAR1B; UniProt P17612 PRKACA; UniProt P22694 PRKACB; UniProt P22612 PRKACG
- PKA-R1_complex: symbol csa67; levels 0-1
- PKA-R2_complex: symbol csa68; levels 0-1
- BAD/BCL2_br_heterodimer_complex_Mitochondria: symbol csa16; levels 0-1; UniProt Q92934 BAD; UniProt P10415 BCL2
- BAX/MCL1_br_heterodimer_complex: symbol csa80; levels 0-1; UniProt Q07812 BAX; UniProt Q07820 MCL1
- BAX/BCL2L1_br_heterodimer_complex: symbol csa17; levels 0-1; UniProt Q07812 BAX; UniProt Q07817 BCL2L1
- BAD/BCL2_br_heterodimer_complex_Mitochondria: symbol csa69; levels 0-1; UniProt Q92934 BAD; UniProt P10415 BCL2
- FAK2-SRC-GRB2 complex_complex: symbol csa73; levels 0-1; UniProt Q14289 PTK2B; UniProt P12931 SRC; UniProt P62993 GRB2
- BAD/BCL2L1_br_heterodimer_complex_Mitochondria: symbol csa74; levels 0-1; UniProt Q92934 BAD; UniProt Q07817 BCL2L1
- BAD/BCL2L1_br_heterodimer_complex_Mitochondria: symbol csa75; levels 0-1; UniProt Q92934 BAD; UniProt Q07817 BCL2L1
- G_alpha_ _q complex_complex: symbol csa77; levels 0-1; UniProt P29992 GNA11; CHEBI:15996
- HRAS-GTP_complex: symbol csa78; levels 0-1; UniProt P01112 HRAS
- HRAS-GDP_complex: symbol csa79; levels 0-1; UniProt P01112 HRAS
- BAX/BCL2_br_heterodimer_complex: symbol csa18; levels 0-1; UniProt Q07812 BAX; UniProt P10415 BCL2
- Ca_CaM_complex_CELL: symbol csa84; levels 0-1
- Ca_CaM_complex_CELL: symbol csa85; levels 0-1
- Ca^_2+_endsuper__ion: symbol sa2; levels 0-1; CHEBI:39124
- PKC_eta__CELL: symbol sa3; levels 0-1; UniProt P24723 PRKCH
- Novel_br_ PKC: symbol sa5; levels 0-1
- PKC_delta__phosphorylated: symbol sa6; levels 0-1
- IP_3_R_phosphorylated: symbol sa7; levels 0-1; UniProt Q14643 ITPR1
- IP_3_R: symbol sa8; levels 0-1; UniProt Q14643 ITPR1
- IP3_simple_molecule: symbol sa12; levels 0-1
- DAG_simple_molecule: symbol sa13; levels 0-1; CHEBI:17815
- PKC_alpha__CELL: symbol sa17; levels 0-1; UniProt P17252 PRKCA
- PLC_gamma_1_phosphorylated_phosphorylated_phosphorylated_phosphorylated: symbol sa18; levels 0-1; UniProt P19174 PLCG1
- PI4,5-P_2_simple_molecule: symbol sa19; levels 0-1; fixed
- CCK2R_phosphorylated_phosphorylated_phosphorylated_phosphorylated_phosphorylated_phosphorylated_phosphorylated_phosphorylated_phosphorylated_phosphorylated_phosphorylated_phosphorylated_CELL: symbol sa22; levels 0-1; UniProt P32239 CCKBR
- PKC_alpha__phosphorylated: symbol sa25; levels 0-1
- PKC_delta_: symbol sa26; levels 0-1; UniProt Q05655 PRKCD
- PKC_epsilon__CELL: symbol sa27; levels 0-1; UniProt Q02156 PRKCE
- PKC_eta__CELL: symbol sa28; levels 0-1; UniProt P24723 PRKCH
- PKC_zeta__CELL: symbol sa29; levels 0-1; UniProt Q05513 PRKCZ
- PKC_zeta__CELL: symbol sa31; levels 0-1; UniProt Q05513 PRKCZ
- Atypical_br_ PKC: symbol sa33; levels 0-1
- Conventional_br_ PKC: symbol sa34; levels 0-1
- PKC: symbol sa38; levels 0-1
- PKC_beta__CELL: symbol sa39; levels 0-1; UniProt P05771 PRKCB
- PRKD1_phosphorylated_phosphorylated: symbol sa41; levels 0-1; UniProt Q15139 PRKD1
- TAK1: symbol sa59; levels 0-1; UniProt P49116 NR2C2
- MAP3K14_phosphorylated: symbol sa61; levels 0-1; UniProt Q99558 MAP3K14
- IKB_alpha__phosphorylated_phosphorylated: symbol sa62; levels 0-1; UniProt P25963 NFKBIA
- MMP3: symbol sa93; levels 0-1; UniProt P08254 MMP3
- SRC_br_@G_alpha_q_phosphorylated_phosphorylated: symbol sa95; levels 0-1; UniProt P12931 SRC
- p54 SRC_phosphorylated: symbol sa96; levels 0-1; UniProt P12931 SRC
- p60 SRC_phosphorylated: symbol sa97; levels 0-1; UniProt P12931 SRC
- p62 SRC: symbol sa98; levels 0-1; UniProt P12931 SRC
- p66 SHC1_phosphorylated: symbol sa99; levels 0-1; UniProt P29353 SHC1
- p46 SHC1_phosphorylated: symbol sa100; levels 0-1; UniProt P29353 SHC1
- p52 SHC1_phosphorylated: symbol sa101; levels 0-1; UniProt P29353 SHC1
- p66 SHC1: symbol sa102; levels 0-1; UniProt P29353 SHC1
- p52 SHC1: symbol sa104; levels 0-1; UniProt P29353 SHC1
- SHC3: symbol sa105; levels 0-1; UniProt Q92529 SHC3
- SHC2: symbol sa106; levels 0-1; UniProt P98077 SHC2
- SHC1: symbol sa107; levels 0-1; UniProt P29353 SHC1
- GRB2_CELL: symbol sa109; levels 0-1; fixed; UniProt P62993 GRB2
- SOS1: symbol sa110; levels 0-1; fixed; UniProt Q07889 SOS1
- FAK1_phosphorylated: symbol sa111; levels 0-1; fixed; UniProt Q05397 PTK2
- CRK: symbol sa115; levels 0-1; fixed; UniProt P46108 CRK
- CAS_phosphorylated_phosphorylated: symbol sa116; levels 0-1; UniProt P56945 BCAR1
- Paxillin_phosphorylated_phosphorylated: symbol sa119; levels 0-1; UniProt P49023 PXN
- RHOA-GDP: symbol sa120; levels 0-1; UniProt P61586 RHOA
- GEF_CELL: symbol sa123; levels 0-1; fixed
- LARG: symbol sa124; levels 0-1
- RAC1-GDP: symbol sa125; levels 0-1; UniProt P63000 RAC1
- GAP: symbol sa126; levels 0-1; fixed
- RAC1-GTP: symbol sa129; levels 0-1; UniProt P63000 RAC1
- GEF_CELL: symbol sa132; levels 0-1; fixed
- RHOA-GTP: symbol sa133; levels 0-1; UniProt P61586 RHOA
- CDC42-GDP: symbol sa134; levels 0-1; UniProt P60953 CDC42
- CDC42-GTP: symbol sa135; levels 0-1; UniProt P60953 CDC42
- PAK1: symbol sa136; levels 0-1; fixed; UniProt Q13153 PAK1
- ROCK1_phosphorylated_phosphorylated: symbol sa138; levels 0-1; UniProt Q13464 ROCK1
- PAK1_phosphorylated: symbol sa139; levels 0-1; UniProt Q13153 PAK1
- Apoptosis_phenotype: symbol sa140; levels 0-1
- Pro-caspase-3: symbol sa142; levels 0-1; fixed; UniProt P42574 CASP3
- BAX: symbol sa143; levels 0-1; fixed; UniProt Q07812 BAX
- BCL2_CELL: symbol sa145; levels 0-1; UniProt P10415 BCL2
- BCL2_Mitochondria: symbol sa147; levels 0-1; UniProt P10415 BCL2
- BAD_phosphorylated_phosphorylated_CELL: symbol sa149; levels 0-1; UniProt Q92934 BAD
- BAD: symbol sa150; levels 0-1; fixed; UniProt Q92934 BAD
- Migration_phenotype_CELL: symbol sa151; levels 0-1
- JAK2_phosphorylated_phosphorylated_phosphorylated: symbol sa152; levels 0-1; UniProt O60674 JAK2
- IRS1_phosphorylated_CELL: symbol sa154; levels 0-1; UniProt P35568 IRS1
- PTEN: symbol sa158; levels 0-1; fixed; UniProt P60484 PTEN
- PI3,4,5-P3_simple_molecule: symbol sa159; levels 0-1
- PI4,5-P2_simple_molecule: symbol sa160; levels 0-1
- PDPK1_phosphorylated_CELL: symbol sa162; levels 0-1; UniProt O15530 PDPK1
- PDPK1_phosphorylated_CELL: symbol sa163; levels 0-1; fixed; UniProt O15530 PDPK1
- Protein synthesis_phenotype: symbol sa166; levels 0-1
- EIF4E: symbol sa167; levels 0-1; UniProt P06730 EIF4E
- 4E-BP1_phosphorylated: symbol sa168; levels 0-1; UniProt Q13541 EIF4EBP1
- RPS6_phosphorylated: symbol sa170; levels 0-1; UniProt P62753 RPS6
- p70S6K1_phosphorylated: symbol sa171; levels 0-1; UniProt P23443 RPS6KB1
- Rapamycin_drug: symbol sa172; levels 0-1; fixed
- PRAS40: symbol sa173; levels 0-1; UniProt Q96B36 AKT1S1
- RHEB-GTP: symbol sa174; levels 0-1; UniProt Q15382 RHEB
- PRAS40_phosphorylated_phosphorylated_phosphorylated_phosphorylated: symbol sa176; levels 0-1; UniProt Q96B36 AKT1S1
- RHEB-GDP: symbol sa177; levels 0-1; UniProt Q15382 RHEB
- Wortmannin_drug: symbol sa179; levels 0-1; fixed
- STAT3_phosphorylated_phosphorylated_CELL: symbol sa180; levels 0-1; UniProt Q9BXH2
- E-cadherin_CELL: symbol sa182; levels 0-1; UniProt P12830 CDH1
- _beta_-catenin_CELL: symbol sa183; levels 0-1; UniProt P35222 CTNNB1
- _beta_-catenin_CELL: symbol sa185; levels 0-1; UniProt P35222 CTNNB1
- SNAI1: symbol sa189; levels 0-1; fixed; UniProt O95863 SNAI1
- _beta_-catenin_CELL: symbol sa191; levels 0-1; fixed; UniProt P35222 CTNNB1
- E-cadherin_CELL: symbol sa192; levels 0-1; UniProt P12830 CDH1
- E-cadherin_rna: symbol sa194; levels 0-1; Ensembl ENSG00000039068; GeneID 999
- SNAI1_phosphorylated: symbol sa197; levels 0-1; UniProt O95863 SNAI1
- GSK3_beta__phosphorylated: symbol sa198; levels 0-1; UniProt P49841 GSK3B
- GSK3_beta_: symbol sa199; levels 0-1; fixed; UniProt P49841 GSK3B
- MAPK1_phosphorylated_phosphorylated: symbol sa201; levels 0-1; UniProt P28482 MAPK1
- MAPK3_phosphorylated_phosphorylated: symbol sa203; levels 0-1; UniProt P27361 MAPK3
- MAP2K1_phosphorylated_phosphorylated: symbol sa204; levels 0-1; UniProt Q02750 MAP2K1
- MAP2K2_phosphorylated_phosphorylated: symbol sa205; levels 0-1; UniProt P36507 MAP2K2
- RSK1/2_phosphorylated_phosphorylated_phosphorylated: symbol sa211; levels 0-1; UniProt Q15418 RPS6KA1; UniProt P51812 RPS6KA3
- RSK1/2_phosphorylated_phosphorylated_phosphorylated_phosphorylated: symbol sa212; levels 0-1; UniProt Q15418 RPS6KA1; UniProt P51812 RPS6KA3
- PDPK1_phosphorylated_CELL: symbol sa213; levels 0-1; fixed; UniProt O15530 PDPK1
- RSK1/2_phosphorylated_phosphorylated_phosphorylated_phosphorylated_phosphorylated: symbol sa214; levels 0-1; UniProt Q15418 RPS6KA1; UniProt P51812 RPS6KA3
- MAPK1/3_phosphorylated_phosphorylated_CELL: symbol sa217; levels 0-1; UniProt P27361 MAPK3; UniProt P28482 MAPK1
- MAP2K4_phosphorylated_phosphorylated: symbol sa219; levels 0-1; UniProt P45985 MAP2K4
- MAP3K11_phosphorylated_phosphorylated: symbol sa221; levels 0-1; UniProt Q16584 MAP3K11
- MAPK8-10_phosphorylated_phosphorylated: symbol sa222; levels 0-1; UniProt P45983 MAPK8; UniProt P45984 MAPK9; UniProt P53779 MAPK10
- MAP2K6_phosphorylated_phosphorylated: symbol sa226; levels 0-1; UniProt P52564 MAP2K6
- p38MAPK_phosphorylated_phosphorylated: symbol sa227; levels 0-1; UniProt Q16539 MAPK14
- FOS: symbol sa233; levels 0-1; UniProt P01100 FOS
- FOS_phosphorylated_phosphorylated_phosphorylated_phosphorylated_phosphorylated_phosphorylated_CELL: symbol sa234; levels 0-1; UniProt P01100 FOS
- JUN: symbol sa236; levels 0-1; UniProt P05412 JUN
- RAF: symbol sa241; levels 0-1; fixed
- c-RAF / RAF1_CELL: symbol sa242; levels 0-1; UniProt P04049 RAF1
- B-Raf_CELL: symbol sa243; levels 0-1; UniProt P15056 BRAF
- A-Raf_CELL: symbol sa244; levels 0-1; UniProt P10398 ARAF
- c-RAF / RAF1_CELL: symbol sa245; levels 0-1; UniProt P04049 RAF1
- B-Raf_CELL: symbol sa246; levels 0-1; UniProt P15056 BRAF
- A-Raf_CELL: symbol sa247; levels 0-1; UniProt P10398 ARAF
- STAT3_phosphorylated_phosphorylated_CELL: symbol sa323; levels 0-1; UniProt Q9BXH2
- STAT3_phosphorylated_phosphorylated_NUCLEUS: symbol sa325; levels 0-1; UniProt P40763 STAT3
- MAPK1/3_phosphorylated_phosphorylated_NUCLEUS: symbol sa326; levels 0-1; UniProt P27361 MAPK3; UniProt P28482 MAPK1
- RSK1/2_phosphorylated_phosphorylated_phosphorylated_phosphorylated_phosphorylated_phosphorylated: symbol sa329; levels 0-1; UniProt Q15418 RPS6KA1; UniProt P51812 RPS6KA3
- ATF2_phosphorylated_phosphorylated_NUCLEUS: symbol sa330; levels 0-1; UniProt P15336 ATF2
- CREB1_phosphorylated: symbol sa332; levels 0-1; UniProt P16220 CREB1
- ELK1: symbol sa333; levels 0-1; UniProt P19419 ELK1
- ELK1_phosphorylated: symbol sa334; levels 0-1; UniProt P19419 ELK1
- EGR1_phosphorylated: symbol sa336; levels 0-1; UniProt P18146 EGR1
- FOS_phosphorylated_phosphorylated_phosphorylated_phosphorylated_phosphorylated_phosphorylated_NUCLEUS: symbol sa337; levels 0-1; UniProt P01100 FOS
- JUN_phosphorylated_phosphorylated: symbol sa338; levels 0-1; UniProt P05412 JUN
- TCF7L2: symbol sa341; levels 0-1; fixed; UniProt P15884 TCF4
- SP1_phosphorylated: symbol sa346; levels 0-1; UniProt P08047 SP1
- SP3: symbol sa347; levels 0-1; UniProt Q02447 SP3
- MEF2: symbol sa354; levels 0-1; UniProt Q14814 MEF2D; UniProt Q06413 MEF2C; UniProt Q02080 MEF2B
- MEF2D: symbol sa355; levels 0-1; fixed; UniProt Q14814 MEF2D
- MEF2C: symbol sa356; levels 0-1; fixed; UniProt Q06413 MEF2C
- MEF2B: symbol sa357; levels 0-1; fixed; UniProt Q02080 MEF2B
- PAI2_rna: symbol sa390; levels 0-1; Ensembl ENSG00000197632; GeneID 5055
- HBEGF_rna: symbol sa407; levels 0-1; Ensembl ENSG00000113070; GeneID 1839
- TFF1_rna: symbol sa418; levels 0-1; Ensembl ENSG00000160182; GeneID 7031
- TFF2_rna: symbol sa420; levels 0-1; Ensembl ENSG00000160181; GeneID 7032
- VMAT2_rna: symbol sa422; levels 0-1; Ensembl ENSG00000165646; GeneID 6571
- CHGA_rna: symbol sa424; levels 0-1; Ensembl ENSG00000100604; GeneID 1113
- Migration_phenotype_CELL: symbol sa440; levels 0-1
- ICER: symbol sa442; levels 0-1; UniProt Q03060 CREM
- CCK1R_CELL: symbol sa449; levels 0-1; UniProt P32238 CCKAR
- Adenylate_br_ cyclase: symbol sa471; levels 0-1; UniProt Q08828 ADCY1
- cAMP_simple_molecule_CELL: symbol sa472; levels 0-1; CHEBI:17489
- ATP_simple_molecule: symbol sa473; levels 0-1; fixed; CHEBI:15422
- G_beta_gamma__CELL: symbol sa483; levels 0-1; UniProt P62873 GNB1; UniProt P59768 GNG2
- AKAP: symbol sa484; levels 0-1; fixed; UniProt Q92667 AKAP1
- Survival_phenotype: symbol sa515; levels 0-1
- Proliferation_phenotype: symbol sa516; levels 0-1
- Migration_phenotype_CELL: symbol sa517; levels 0-1
- FAK2: symbol sa519; levels 0-1; fixed; UniProt Q14289 PTK2B
- Dynamin: symbol sa554; levels 0-1; fixed; UniProt Q05193 DNM1
- AP2M1: symbol sa555; levels 0-1; fixed; UniProt Q96CW1 AP2M1
- Beta-arrestin-1/2: symbol sa556; levels 0-1; fixed; UniProt P01350 GAST; UniProt P32121 ARRB2
- G17_sulfated: symbol sa559; levels 0-1; UniProt P01350 GAST
- CCK2R_phosphorylated_phosphorylated_phosphorylated_phosphorylated_phosphorylated_phosphorylated_phosphorylated_phosphorylated_phosphorylated_phosphorylated_phosphorylated_phosphorylated_CELL: symbol sa561; levels 0-1; UniProt P32239 CCKBR
- CCK2R: symbol sa563; levels 0-1; UniProt P32239 CCKBR
- G_beta_gamma__CELL: symbol sa572; levels 0-1; UniProt P62873 GNB1; UniProt P59768 GNG2
- Ca^2+_ion: symbol sa609; levels 0-1; CHEBI:39124
- NAADP_simple_molecule: symbol sa611; levels 0-1
- Glucose_simple_molecule_CELL: symbol sa612; levels 0-1; fixed; CHEBI:17234
- NADP_simple_molecule: symbol sa614; levels 0-1; fixed; CHEBI:25523
- NAD^+_simple_molecule: symbol sa616; levels 0-1; fixed; CHEBI:15846
- CD38_CELL: symbol sa617; levels 0-1; UniProt P28907 CD38
- GMP_simple_molecule: symbol sa619; levels 0-1; fixed; CHEBI:17345
- cGMP_simple_molecule: symbol sa620; levels 0-1; CHEBI:16356
- cGK 1: symbol sa621; levels 0-1; UniProt Q13976 PRKG1
- Guanylate_br_ cyclase: symbol sa624; levels 0-1; UniProt Q02846 GUCY2D
- NO_simple_molecule: symbol sa625; levels 0-1; fixed; CHEBI:16480
- L-Citrulline_simple_molecule: symbol sa626; levels 0-1; CHEBI:16349
- NOS1: symbol sa628; levels 0-1; UniProt P29475 NOS1
- SHP-2_phosphorylated: symbol sa629; levels 0-1; UniProt Q06124 PTPN11
- L-Arg_simple_molecule: symbol sa630; levels 0-1; fixed; CHEBI:16467
- cADPR_simple_molecule: symbol sa632; levels 0-1
- SHP-2: symbol sa634; levels 0-1; fixed; UniProt Q06124 PTPN11
- _beta_-catenin_phosphorylated_CELL: symbol sa635; levels 0-1; UniProt P35222 CTNNB1
- _beta_-catenin_phosphorylated_phosphorylated_phosphorylated_phosphorylated: symbol sa636; levels 0-1; UniProt P35222 CTNNB1
- _beta_-catenin_phosphorylated_NUCLEUS: symbol sa637; levels 0-1; UniProt P35222 CTNNB1
- PLC_beta: symbol sa639; levels 0-1; UniProt Q9NQ66 PLCB1
- PKC_epsilon__CELL: symbol sa640; levels 0-1; UniProt Q02156 PRKCE
- PKC_beta__CELL: symbol sa641; levels 0-1; UniProt P05771 PRKCB
- PKC_theta_: symbol sa642; levels 0-1; UniProt Q04759 PRKCQ
- PKC_theta__phosphorylated: symbol sa643; levels 0-1
- SRC_phosphorylated_phosphorylated: symbol sa677; levels 0-1; fixed; UniProt P12931 SRC
- PAK: symbol sa678; levels 0-1; fixed; UniProt Q13153 PAK1
- RAF1_phosphorylated_phosphorylated_phosphorylated_phosphorylated_phosphorylated: symbol sa679; levels 0-1; UniProt P04049 RAF1
- RAF1_phosphorylated_phosphorylated_phosphorylated: symbol sa680; levels 0-1; UniProt P04049 RAF1
- S/T kinase(s)_unknown: symbol sa682; levels 0-1; fixed
- CNKSR1: symbol sa683; levels 0-1; fixed; UniProt Q969H4 CNKSR1
- RAF1_phosphorylated: symbol sa684; levels 0-1; UniProt P04049 RAF1
- RAF1_phosphorylated_phosphorylated: symbol sa685; levels 0-1; UniProt P04049 RAF1
- RAF1_phosphorylated_phosphorylated_phosphorylated_phosphorylated_phosphorylated_phosphorylated_phosphorylated_phosphorylated: symbol sa686; levels 0-1; UniProt P04049 RAF1
- RAF1_phosphorylated_phosphorylated_phosphorylated_phosphorylated_phosphorylated_phosphorylated_phosphorylated_phosphorylated_phosphorylated: symbol sa687; levels 0-1; UniProt P04049 RAF1
- 14-3-3_br_beta_ / _alpha_: symbol sa693; levels 0-1; UniProt P31946 YWHAB
- MMP7_rna: symbol sa703; levels 0-1; Ensembl ENSG00000137673; GeneID 4316
- MMP9_rna: symbol sa709; levels 0-1; Ensembl ENSG00000100985; GeneID 4318
- CCND1_rna: symbol sa710; levels 0-1; Ensembl ENSG00000110092; GeneID 595
- MYC_rna: symbol sa711; levels 0-1; Ensembl ENSG00000136997; GeneID 4609
- HDC_rna: symbol sa718; levels 0-1; Ensembl ENSG00000140287; GeneID 3067
- COX2_rna: symbol sa721; levels 0-1; Ensembl ENSG00000073756; GeneID 5743
- IL8_rna: symbol sa722; levels 0-1; Ensembl ENSG00000169429; GeneID 3576
- HuR: symbol sa723; levels 0-1; UniProt Q15717 ELAVL1
- HuR_rna: symbol sa724; levels 0-1; Ensembl ENSG00000066044; GeneID 1994
- PKC_alpha__CELL: symbol sa725; levels 0-1; fixed; UniProt P17252 PRKCA
- COX2: symbol sa726; levels 0-1; UniProt P35354 PTGS2
- HuR_phosphorylated_phosphorylated: symbol sa727; levels 0-1; UniProt Q15717 ELAVL1
- IL8: symbol sa728; levels 0-1; UniProt P10145 CXCL8
- NR4A1_rna: symbol sa734; levels 0-1; Ensembl ENSG00000123358; GeneID 3164
- PRKD2_phosphorylated_phosphorylated_phosphorylated: symbol sa735; levels 0-1; UniProt Q9BZL6 PRKD2
- PRKD2_phosphorylated_phosphorylated_phosphorylated_phosphorylated: symbol sa736; levels 0-1; UniProt Q9BZL6 PRKD2
- CK1_delta_/_epsilon_: symbol sa737; levels 0-1; fixed; UniProt P48730 CSNK1D; UniProt P49674 CSNK1E
- HDAC7: symbol sa738; levels 0-1; fixed; UniProt Q8WUI4 HDAC7
- HDAC7_phosphorylated: symbol sa740; levels 0-1; UniProt Q8WUI4 HDAC7
- CXCL1_rna: symbol sa742; levels 0-1; Ensembl ENSG00000163739; GeneID 2919
- SRF_phosphorylated_NUCLEUS: symbol sa746; levels 0-1; UniProt P11831 SRF
- SRF_phosphorylated_NUCLEUS: symbol sa747; levels 0-1; UniProt P11831 SRF
- ATF2_phosphorylated_phosphorylated_CELL: symbol sa753; levels 0-1; UniProt P15336 ATF2
- JUN_rna: symbol sa755; levels 0-1; GeneID 3725; Ensembl ENSG00000177606
- GCG_rna: symbol sa761; levels 0-1; Ensembl ENSG00000115263; GeneID 2641
- ACAT1_rna: symbol sa762; levels 0-1; Ensembl ENSG00000075239; GeneID 38
- CETP: symbol sa764; levels 0-1; UniProt P11597 CETP
- Cell growth_br_ and proliferation_phenotype: symbol sa765; levels 0-1
- Inflammatory_br_ response_phenotype: symbol sa771; levels 0-1
- CCK1R_CELL: symbol sa775; levels 0-1; UniProt P32238 CCKAR
- RGS2_CELL: symbol sa777; levels 0-1; fixed; UniProt P41220 RGS2
- PPAR_gamma__phosphorylated: symbol sa779; levels 0-1; UniProt P37231 PPARG
- p190RhoGEF: symbol sa784; levels 0-1; fixed; UniProt Q8N1W1 ARHGEF28
- ODC1: symbol sa787; levels 0-1; UniProt P11926 ODC1; Ensembl ENSG00000115758; GeneID 4953
- MOB1_rna: symbol sa794; levels 0-1; Ensembl ENSG00000114978; GeneID 55233
- CALCA_rna: symbol sa797; levels 0-1; Ensembl ENSG00000262933; GeneID 796
- CXCL2_rna: symbol sa800; levels 0-1; Ensembl ENSG00000081041; GeneID 2920
- TAC1_rna: symbol sa804; levels 0-1; Ensembl ENSG00000006128; GeneID 6863
- TACR1_rna: symbol sa808; levels 0-1; Ensembl ENSG00000115353; GeneID 6869
- RYR1/2/3: symbol sa814; levels 0-1; UniProt P21817 RYR1; UniProt Q92736 RYR2; UniProt Q15413 RYR3
- SHC: symbol sa818; levels 0-1; fixed
- IRS1_phosphorylated_CELL: symbol sa819; levels 0-1; UniProt P35568 IRS1
- TRAF6: symbol sa820; levels 0-1; UniProt Q9Y4K3 TRAF6
- MEN1_NUCLEUS: symbol sa821; levels 0-1; fixed; UniProt O00255 MEN1
- FOS_rna: symbol sa822; levels 0-1; GeneID 2353; Ensembl ENSG00000170345
- MCL1_rna: symbol sa823; levels 0-1; GeneID 4170; Ensembl ENSG00000143384
- PLA2_phosphorylated_phosphorylated_CELL: symbol sa825; levels 0-1; UniProt P47712 PLA2G4A
- PLA2_phosphorylated_phosphorylated_CELL: symbol sa827; levels 0-1; UniProt P47712 PLA2G4A
- AA_simple_molecule: symbol sa828; levels 0-1; CHEBI:15843
- PKA-C_alpha_/_beta_/_gamma__CELL: symbol sa835; levels 0-1; UniProt P17612 PRKACA; UniProt P22694 PRKACB; UniProt P22612 PRKACG
- cAMP_simple_molecule_CELL: symbol sa836; levels 0-1; CHEBI:17489
- cAMP_simple_molecule_CELL: symbol sa840; levels 0-1; CHEBI:17489
- PKA-C_alpha_/_beta_/_gamma__NUCLEUS: symbol sa842; levels 0-1; UniProt P17612 PRKACA; UniProt P22694 PRKACB; UniProt P22612 PRKACG
- Caffeine_drug: symbol sa845; levels 0-1; fixed; CHEBI:27732
- FK506_drug: symbol sa846; levels 0-1; fixed
- ARHGAP4: symbol sa847; levels 0-1; fixed; UniProt P98171 ARHGAP4
- RGS2_CELL: symbol sa850; levels 0-1; fixed; UniProt P41220 RGS2
- BCL2L1_Mitochondria: symbol sa851; levels 0-1; UniProt Q07817 BCL2L1
- MCL1: symbol sa852; levels 0-1; UniProt Q07820 MCL1
- Caspase-3: symbol sa860; levels 0-1; UniProt P42574 CASP3
- Cytochrome C_simple_molecule: symbol sa862; levels 0-1; CHEBI:18070
- CLU: symbol sa867; levels 0-1; UniProt P10909 CLU
- Anti-apoptosis_phenotype: symbol sa868; levels 0-1
- MAPKAP-K2_phosphorylated_phosphorylated_phosphorylated: symbol sa871; levels 0-1; UniProt Q16539 MAPK14
- HSP27_phosphorylated_phosphorylated_phosphorylated: symbol sa873; levels 0-1; UniProt P04792 HSPB1
- GRB2_CELL: symbol sa882; levels 0-1; UniProt P62993 GRB2
- BCL2L1_CELL: symbol sa897; levels 0-1; UniProt Q07817 BCL2L1
- BAD_phosphorylated_phosphorylated_CELL: symbol sa898; levels 0-1; UniProt Q92934 BAD
- CSK: symbol sa904; levels 0-1; fixed; UniProt P41240 CSK
- ITGB1_rna: symbol sa906; levels 0-1; Ensembl ENSG00000150093; GeneID 3688
- ITGB1: symbol sa907; levels 0-1; UniProt P05556 ITGB1
- Adhesion_phenotype: symbol sa908; levels 0-1
- ITGAV_rna: symbol sa911; levels 0-1; Ensembl ENSG00000138448; GeneID 3685
- ITGAV: symbol sa912; levels 0-1; UniProt P06756 ITGAV
- GAS-REBP1: symbol sa916; levels 0-1
- GAS-REBP2: symbol sa917; levels 0-1
- GAS-REBP3: symbol sa918; levels 0-1
- KLF4: symbol sa919; levels 0-1; fixed; UniProt O43474 KLF4
- SAP1: symbol sa921; levels 0-1; UniProt P28324 ELK4
- VMAT2: symbol sa923; levels 0-1; UniProt Q05940 SLC18A2
- CLU_rna: symbol sa924; levels 0-1; GeneID 1191; Ensembl ENSG00000120885
- MEN1_NUCLEUS: symbol sa925; levels 0-1; fixed; UniProt O00255 MEN1
- PAI1_rna: symbol sa928; levels 0-1; Ensembl ENSG00000106366; GeneID 5054
- IEX1_rna: symbol sa934; levels 0-1; Ensembl ENSG00000230128; GeneID 8870
- IEX1: symbol sa935; levels 0-1; UniProt P46695 IER3
- Glucose_simple_molecule_CELL: symbol sa936; levels 0-1; fixed; CHEBI:17234
- CCK_sulfated_sulfated_sulfated: symbol sa949; levels 0-1; UniProt P06307 CCK
- p46 SHC1: symbol sa103; levels 0-1; UniProt P29353 SHC1
- SRC_br_@G_alpha_q_phosphorylated_phosphorylated_phosphorylated: symbol sa950; levels 0-1; UniProt P12931 SRC
- BIRC2_gene: symbol sa951; levels 0-1; GeneID 329; Ensembl ENSG00000110330
- BIRC3_gene: symbol sa952; levels 0-1; Ensembl ENSG00000023445; GeneID 330
- MAPK1/3: symbol sa954; levels 0-1; UniProt P27361 MAPK3; UniProt P28482 MAPK1
- MKP: symbol sa955; levels 0-1; fixed
- PP2A: symbol sa956; levels 0-1; fixed
- PP2B_NUCLEUS: symbol sa957; levels 0-1; fixed
- PP2B_NUCLEUS: symbol sa959; levels 0-1; fixed
- uPA_rna: symbol sa960; levels 0-1; Ensembl ENSG00000122861; GeneID 5328
- uPA: symbol sa961; levels 0-1; UniProt P00749 PLAU
- TPC1/2: symbol sa978; levels 0-1; UniProt Q9ULQ1 TPCN1; UniProt Q8NHX9 TPCN2
- AKT1: symbol sa979; levels 0-1; UniProt P31749 AKT1
- LYN: symbol sa983; levels 0-1; UniProt P07948 LYN
- YES1_phosphorylated: symbol sa984; levels 0-1; UniProt P07947 YES1
- CD38_Lysosome: symbol sa986; levels 0-1; UniProt P28907 CD38
- MAP2K5: symbol sa987; levels 0-1; UniProt Q13163 MAP2K5
- MAPK7_phosphorylated_phosphorylated_CELL: symbol sa988; levels 0-1; UniProt Q13164 MAPK7
- MAPK7_phosphorylated_phosphorylated_NUCLEUS: symbol sa990; levels 0-1; UniProt Q13164 MAPK7
- Gastric mucosa_br_ differentiation_phenotype: symbol sa991; levels 0-1
- REG1A_rna: symbol sa992; levels 0-1; Ensembl ENSG00000115386; GeneID 5967
- Migration_phenotype_CELL: symbol sa993; levels 0-1
- FOXO1_phosphorylated_phosphorylated_phosphorylated: symbol sa994; levels 0-1; UniProt Q12778 FOXO1
- FOXO3_phosphorylated_phosphorylated_phosphorylated: symbol sa995; levels 0-1; UniProt O43524 FOXO3
- GEF_CELL: symbol sa996; levels 0-1; fixed
- CK1: symbol sa997; levels 0-1; fixed; UniProt P48729 CSNK1A1
- Phospholipid_simple_molecule: symbol sa998; levels 0-1; fixed
- Regeneration_br_hypoplasia_phenotype: symbol sa1000; levels 0-1
- CaM: symbol sa1004; levels 0-1; fixed
- CaMKK: symbol sa1005; levels 0-1; fixed
- CaMKIV_phosphorylated: symbol sa1007; levels 0-1
- CaN: symbol sa1008; levels 0-1; fixed
- NFAT1_phosphorylated: symbol sa1012; levels 0-1
- NFAT1_CELL: symbol sa1013; levels 0-1
- NFAT1_NUCLEUS: symbol sa1014; levels 0-1
- Pancreatic enzyme secretion_phenotype: symbol sa1015; levels 0-1

Logical rules
- NFKB1-RELA-IKB complex_complex: level 1 if csa3 = 1 and csa4 = 1; otherwise 0
   inputs: NFKB1-RelA-IKB complex_complex (activates), IkB kinase complex_complex (activates)
   CCK2R_PKC-delta/NIK_NFkB PMID: 12740336 cell type: MKGR26 cells Gastrin activates NFkB by phosphorylated PKC delta, TRAF6, NIK and IKK mediated signaling
- IkB kinase complex_complex: level 1 if sa61 = 1 or sa6 = 1; otherwise 0
   inputs: MAP3K14_phosphorylated (activates), PKC_delta__phosphorylated (activates)
   CCK2R_PKC_NFkB PMID: 11518686 cell type: MKGR26 cells Gastrin activates NFkB via PKC dependent pathway CCK2R_PKC-delta/NIK_NFkB PMID: 12740336 cell type: MKGR26 cells Gastrin activates NFkB by phosphorylated PKC delta, TRAF6, NIK and IKK mediated signaling PMID: 18395088(AGS-cells)
- FAK1-SRC complex_complex: level 1 if sa97 = 1 and sa111 = 1; otherwise 0
   inputs: p60 SRC_phosphorylated (activates), FAK1_phosphorylated (activates)
   CCK2R_p125FAK PMID: 7794806 Rat-1 fibroblast gastrin induces phosphorylation of p125FAK CCK2R_p60Src_p125FAK PMID: 10094466 cell type: AR42J gastrin induces association and tyrosine phosphorylation of p60Src and p125FAK upstream of PI3K. CCK1R - p125FAK - TyrP-p125FAK Rat pancreatic acinar cells. PMID: 12651850 CCK1R_PKC-theta_FAK1 PMID: 21810446 cell type: Rat pancreatic acinar cells

This is Executable_file_for_cholocystokinin_model_BCC (SBML model, repository soli/trap-spaces-as-siphons).

Organism: Homo sapiens (part 1 of 4)